Reaction catalysed:
- 1D-myo-inositol 1,3,4-trisphosphate + ATP = 1D-myo-inositol 1,3,4,5-tetrakisphosphate + ADP + H(+)
- 1D-myo-inositol 1,3,4-trisphosphate + ATP = 1D-myo-inositol 1,3,4,6-tetrakisphosphate + ADP + H(+)
Rhea reactions: 1D-myo-inositol 1,3,4-trisphosphate + ATP = 1D-myo-inositol 1,3,4,5-tetrakisphosphate + ADP + H(+) (RHEA:13253); 1D-myo-inositol 1,3,4-trisphosphate + ATP = 1D-myo-inositol 1,3,4,6-tetrakisphosphate + ADP + H(+) (RHEA:20940)
Cofactors recorded on its proteins: Mg(2+) (28)

Swiss-Prot proteins (28 in 12 organisms):
- Arabidopsis thaliana (Mouse-ear cress): ITPK1 (Q9SBA5), ITPK2 (O81893), ITPK3 (Q9SUG3), ITPK4 (O80568)
- Bos taurus (Bovine): ITPK1 (P0C0T1)
- Danio rerio (Zebrafish) (Brachydanio rerio): itpk1 (Q7ZU91)
- Entamoeba histolytica (strain ATCC 30459 / HM-1:IMSS / ABRM): ITPK1 (Q9XYQ1)
- Gallus gallus (Chicken): ITPK1 (Q5F480)
- Glycine max (Soybean) (Glycine hispida): ITPK1 (A7X657), ITPK2 (A7X665), ITPK3 (A7X672), ITPK4 (A7X680)
- Homo sapiens (Human): ITPK1 (Q13572)
- Mus musculus (Mouse): Itpk1 (Q8BYN3)
- Oryza sativa subsp. indica (Rice): ITPK1 (A2Z4C5), ITPK2 (B8AJL9), ITPK3 (B8AR41), ITPK4 (A2X4M8), ITPK5 (A0JJZ6), ITPK6 (B8BDK0)
- Oryza sativa subsp. japonica (Rice): ITPK1 (Q33BI9), ITPK2 (Q10PL5), ITPK3 (Q75GI4), ITPK4 (Q6K7B8), ITPK5 (Q7XBW0), ITPK6 (Q0J0B2)
- Xenopus laevis (African clawed frog): itpk1 (Q7SY78)
- Zea mays (Maize): ITPK1 (Q84Y01)

This is EC 2.7.1.159, inositol-1,3,4-trisphosphate 5/6-kinase.
Other names: inositol trisphosphate 5/6-kinase; Ins(1,3,4)P3 5/6-kinase; IP56K
Class: Transferases (EC 2.-.-.-) > Transferring phosphorus-containing groups (EC 2.7.-.-) > Phosphotransferases with an alcohol group as acceptor (EC 2.7.1.-)
Comments:
- In humans, this enzyme, along with EC 2.7.1.127, EC 2.7.1.140 and EC 2.7.1.158 is involved in the production of inositol hexakisphosphate (InsP6).
- InsP6 is involved in many cellular processes, including mRNA export from the nucleus.
- Yeast do not have this enzyme, so produce InsP6 from Ins(1,4,5)P3 by the actions of EC 2.7.1.151 and EC 2.7.1.158.
- The enzymes from animals and plants also have the activity of EC 2.7.1.134.
